Glutamate metabolism in Shigella boydii Sb227
Subsystem of iSBO_1134, a genome-scale metabolic model of Shigella boydii Sb227. It holds 1 reaction and 2 genes.

- 2-Oxoglutarate + L-Glutamine + H+ + NADPH → 2 L-Glutamate + NADP+ in the cytosol. Glutamate synthase (NADPH) (EC 1.4.1.13), encoded by gltB and gltD. Rhea 15503, 15501; KEGG R00114; MetaNetX MNXR100291.

Genes: gltB, gltD